Reaction: O2 + Quercetin <-> H2O + Quercetin o-quinone (SABIO-RK)

Agaricus bisporus: monophenol monooxygenase (EC 1.14.18.1), PPO2 (O42713). Source: Kinetic study of the oxidation of quercetin by mushroom tyrosinase (PMID 14664545).
  - Quercetin + O2 => Quercetin o-quinone + H2O; activated by 3-Methyl-2-benzothiazolone hydrazone; rate law Michaelis-Menten; pH 7, 25 °C; concentration(unknown compound) 4.36e-08 M, concentration(Quercetin) 0 to 8e-07 M, Vmax 2.7e-07 ± 1e-08 M s^-1, concentration(3-Methyl-2-benzothiazolone hydrazone) 0.002 M, concentration(O2) 0.00026 M, kcat 6.2 ± 0.6 s^-1, Vmax/Km(Quercetin) 0.00225 ± 0.0002333 s^-1, Km(Quercetin) 0.00012 ± 1e-05 M